Automatic matches of the figure's words to Homo sapiens gene names (unchecked): MSC, CD44, EPCAM, STEAP3

Caption: Hijacking the communication axis: translating exosome-based mechanisms into targeted cancer therapy. This schematic illustrates the therapeutic potential of exosomes as natural and engineered nanocarriers for targeted delivery to cancer stem cells (CSCs). A Naturally occurring exosomes derived from source cells such as mesenchymal stem cells (MSCs) or dendritic cells (DCs) exhibit high biocompatibility, low immunogenicity, and intrinsic stability, enabling protection of therapeutic cargo and efficient tissue penetration and cellular uptake. These vesicles can transport diverse payloads, including chemotherapeutic drugs, nucleic acids (miRNAs, siRNAs), and proteins, across biological barriers to achieve effective intracellular delivery. B Engineered exosomes are bioengineered and surface-modified to enhance specificity toward CSCs by incorporating CSC-associated markers (e.g., CD44, CD133, EpCAM) and ligand or antibody conjugates. Cargo engineering further improves therapeutic efficacy through delivery of pathway-specific inhibitors (Wnt, Notch, Hedgehog), regulatory RNAs, or pro-apoptotic proteins, while also enabling immunomodulatory strategies such as DC-derived exosomes or anti-CSC vaccines. C Scalable production of engineered exosomes is achieved through advanced 3D culture systems, bioreactors, and mechanical stimulation, combined with genetic and biological strategies to modulate gene expression and lipid metabolism (e.g., STEAP3, syndecan-4), resulting in high-yield, functionally optimized exosomes suitable for translational and clinical applications
Paper: Exosomes serve as natural nanocarriers targeting cancer stem cells to advance precision oncology. Tareq Nayef AlRamadneh, et al. Discov Oncol. 2026 Dec;17(NA). PMC13096276, F3
Pathway figure: Hijacking the communication axis: translating exosome-based mechanisms into targeted cancer therapy
